2-deoxystreptamine biosynthesis: steps and enzymes across species

Class: Metabolic intermediate biosynthesis. Curated in 8 organisms.

Sub-pathway: 2-deoxystreptamine from D-glucose 6-phosphate
Step 1 of 4:
- 2-deoxy-scyllo-inosose synthase (EC 4.2.3.124), 8 proteins: D-glucose 6-phosphate = 2-deoxy-L-scyllo-inosose + phosphate
Step 2 of 4:
- L-glutamine:2-deoxy-scyllo-inosose aminotransferase (EC 2.6.1.100, 2.6.1.101), 8 proteins: 2-deoxy-L-scyllo-inosose + L-glutamine = 2-deoxy-scyllo-inosamine + 2-oxoglutaramate; 3-amino-2,3-dideoxy-scyllo-inosose + L-glutamine = 2-deoxystreptamine + 2-oxoglutaramate
Step 3 of 4:
- 2-deoxy-scyllo-inosamine dehydrogenase (EC 1.1.1.329), 7 proteins: 2-deoxy-scyllo-inosamine + NADP(+) = 3-amino-2,3-dideoxy-scyllo-inosose + NADPH + H(+); 2-deoxy-scyllo-inosamine + NAD(+) = 3-amino-2,3-dideoxy-scyllo-inosose + NADH + H(+)
Step 4 of 4:
- L-glutamine:2-deoxy-scyllo-inosose aminotransferase (EC 2.6.1.100, 2.6.1.101), 4 proteins: 2-deoxy-L-scyllo-inosose + L-glutamine = 2-deoxy-scyllo-inosamine + 2-oxoglutaramate; 3-amino-2,3-dideoxy-scyllo-inosose + L-glutamine = 2-deoxystreptamine + 2-oxoglutaramate
- Putative L-glutamine:3-amino-2,3-dideoxy-scyllo-inosose aminotransferase (EC 2.6.1.101), 3 proteins: 3-amino-2,3-dideoxy-scyllo-inosose + L-glutamine = 2-deoxystreptamine + 2-oxoglutaramate
